FBXW11 (F-box and WD repeat domain containing 11)
Signalling relations curated in SPIKE. Organism: Homo sapiens.

- Downstream: FBXW11 inhibits (-) NFKBIA by ubiquitination [Suzuki 2000, PMID 10644755]
- Interacts with: PRIM1 [PMID 14743216]; RPRM (Y2H) [PMID 17145710, 17353931]; CUL1 [PMID 10644755]; CDC25A [PMID 14603323]; BTRC (IP) [PMID 10644755, 16189514]; SKP1 (Y2H) [PMID 10644755, 17145710, 19159283]; NFKB1 [PMID 10755617]; NFKBIA (IP) [PMID 10066435, 14743216, 16189514]; NFKB2 (Y2H) [PMID 14743216, 17145710]; NFKBIE (Y2H) [PMID 14743216, 17145710]; NFKBIB (Y2H) [PMID 14743216, 17145710]; WEE1 (Y2H) [PMID 15070733, 17145710]